RHEA:57268: N(2)-(1-hydroxy-2-oxopropyl)-GMP + H2O = lactate + GMP + H(+)

Left side:
- N(2)-(1-hydroxy-2-oxopropyl)-GMP [N2-(1-hydroxy-2-oxopropyl)-GMP(2−)]: CHEBI:141575; formula C13H16N5O10P, charge -2; SMILES CC(=O)C(O)Nc1nc2c(ncn2[C@@H]2O[C@H](COP(=O)([O-])[O-])[C@@H](O)[C@H]2O)c(=O)[nH]1
- H2O [water]: CHEBI:15377; formula H2O, charge 0; SMILES O
Right side:
- lactate: CHEBI:24996; formula C3H5O3, charge -1; SMILES CC(O)C(=O)[O-]
- GMP [guanosine 5'-monophosphate(2−)]: CHEBI:58115; formula C10H12N5O8P, charge -2; SMILES Nc1nc2c(ncn2[C@@H]2O[C@H](COP(=O)([O-])[O-])[C@@H](O)[C@H]2O)c(=O)[nH]1
- H(+) [hydron]: CHEBI:15378; formula H, charge 1; SMILES [H+]
Reaction SMILES (left to right): CC(=O)C(O)N/C1=N/C2=C(N=CN2[C@@H]2O[C@H](COP(=O)([O-])[O-])[C@@H](O)[C@H]2O)C(=O)N1.[H]O[H]>>CC(O)C(=O)[O-].NC1=NC2=C(N=CN2[C@@H]2O[C@H](COP(=O)([O-])[O-])[C@@H](O)[C@H]2O)C(=O)N1.[H+]
Status: approved, chemically balanced.

Enzymes curated in Swiss-Prot (52 proteins, 50 organisms):
- Homo sapiens (Human): PARK7, Parkinson disease protein 7 (Q99497; experimental; PMID:28596309)
- Bos taurus (Bovine): PARK7, Parkinson disease protein 7 homolog (Q5E946; by similarity)
- Chlorocebus aethiops (Green monkey) (Cercopithecus aethiops): PARK7, Parkinson disease protein 7 homolog (Q95LI9; by similarity)
- Danio rerio (Zebrafish) (Brachydanio rerio): park7, Parkinson disease protein 7 homolog (Q5XJ36; by similarity)
- Escherichia coli (strain 55989 / EAEC): hchA, Protein/nucleic acid deglycase HchA (B7L8Y4; by sequence model)
- Escherichia coli (strain ATCC 8739 / DSM 1576 / NBRC 3972 / NCIMB 8545 / WDCM 00012 / Crooks): hchA, Protein/nucleic acid deglycase HchA (B1IZU5; by sequence model)
- Escherichia coli (strain K12 / DH10B): hchA, Protein/nucleic acid deglycase HchA (B1X6B7; by sequence model)
- Escherichia coli (strain K12 / MC4100 / BW2952): hchA, Protein/nucleic acid deglycase HchA (C4ZQN7; by sequence model)
- Escherichia coli (strain K12): hchA, Protein/nucleic acid deglycase 1 (P31658; curator inference; PMID:28596309); yhbO, Protein/nucleic acid deglycase 2 (P45470; curator inference; PMID:28596309); yajL, Protein/nucleic acid deglycase 3 (Q46948; curator inference; PMID:28596309)
- Escherichia coli (strain SE11): hchA, Protein/nucleic acid deglycase HchA (B6I112; by sequence model)
- Escherichia coli (strain SMS-3-5 / SECEC): hchA, Protein/nucleic acid deglycase HchA (B1LQP2; by sequence model)
- Escherichia coli (strain UTI89 / UPEC): hchA, Protein/nucleic acid deglycase HchA (Q1RAH5; by sequence model)
- Escherichia coli O139:H28 (strain E24377A / ETEC): hchA, Protein/nucleic acid deglycase HchA (A7ZN88; by sequence model)
- Escherichia coli O157:H7: hchA, Protein/nucleic acid deglycase HchA (Q8XB78; by sequence model)
- Escherichia coli O157:H7 (strain EC4115 / EHEC): hchA, Protein/nucleic acid deglycase HchA (B5YSJ3; by sequence model)
- Escherichia coli O17:K52:H18 (strain UMN026 / ExPEC): hchA, Protein/nucleic acid deglycase HchA (B7NBV8; by sequence model)
- Escherichia coli O1:K1 / APEC: hchA, Protein/nucleic acid deglycase HchA (A1ACB2; by sequence model)
- Escherichia coli O45:K1 (strain S88 / ExPEC): hchA, Protein/nucleic acid deglycase HchA (B7MCM0; by sequence model)
- Escherichia coli O6:H1 (strain CFT073 / ATCC 700928 / UPEC): hchA, Protein/nucleic acid deglycase HchA (P59331; by sequence model)
- Escherichia coli O6:K15:H31 (strain 536 / UPEC): hchA, Protein/nucleic acid deglycase HchA (Q0TGM8; by sequence model)
- Escherichia coli O7:K1 (strain IAI39 / ExPEC): hchA, Protein/nucleic acid deglycase HchA (B7NRB5; by sequence model)
- Escherichia coli O8 (strain IAI1): hchA, Protein/nucleic acid deglycase HchA (B7M3A5; by sequence model)
- Escherichia coli O81 (strain ED1a): hchA, Protein/nucleic acid deglycase HchA (B7MWF3; by sequence model)
- Escherichia coli O9:H4 (strain HS): hchA, Protein/nucleic acid deglycase HchA (A8A1G6; by sequence model)
- Gallus gallus (Chicken): PARK7, Protein/nucleic acid deglycase DJ-1 (Q8UW59; by similarity)
- Mesocricetus auratus (Golden hamster): PARK7, Parkinson disease protein 7 homolog (Q7TQ35; by similarity)
- Mus musculus (Mouse): Park7, Parkinson disease protein 7 homolog (Q99LX0; by similarity)
- Pseudomonas aeruginosa (strain ATCC 15692 / DSM 22644 / CIP 104116 / JCM 14847 / LMG 12228 / 1C / PRS 101 / PAO1): hchA, Protein/nucleic acid deglycase HchA (Q9I4K0; by sequence model)
- Pseudomonas aeruginosa (strain LESB58): hchA, Protein/nucleic acid deglycase HchA (B7UX51; by sequence model)
- Pseudomonas aeruginosa (strain UCBPP-PA14): hchA, Protein/nucleic acid deglycase HchA (Q02IV5; by sequence model)
- Rattus norvegicus (Rat): Park7, Parkinson disease protein 7 homolog (O88767; by similarity)
- Salmonella typhimurium (strain LT2 / SGSC1412 / ATCC 700720): yajL, Protein/nucleic acid deglycase YajL (P55880; by similarity)
- Shigella boydii serotype 18 (strain CDC 3083-94 / BS512): hchA, Protein/nucleic acid deglycase HchA (B2TWL8; by sequence model)
- Shigella flexneri: hchA, Protein/nucleic acid deglycase HchA (P59332; by sequence model)
- Shigella flexneri serotype 5b (strain 8401): hchA, Protein/nucleic acid deglycase HchA (Q0T3G3; by sequence model)
- Shigella sonnei (strain Ss046): hchA, Protein/nucleic acid deglycase HchA (Q3Z0M5; by sequence model)
- Staphylococcus aureus (strain COL): hchA, Protein/nucleic acid deglycase HchA (Q5HIC4; by sequence model)
- Staphylococcus aureus (strain JH1): hchA, Protein/nucleic acid deglycase HchA (A6TZ28; by sequence model)
- Staphylococcus aureus (strain JH9): hchA, Protein/nucleic acid deglycase HchA (A5IQA5; by sequence model)
- Staphylococcus aureus (strain MRSA252): hchA, Protein/nucleic acid deglycase HchA (Q6GJB7; by sequence model)
- Staphylococcus aureus (strain MSSA476): hchA, Protein/nucleic acid deglycase HchA (Q6GBT6; by sequence model)
- Staphylococcus aureus (strain MW2): hchA, Protein/nucleic acid deglycase HchA (Q8NXY2; by sequence model)
- Staphylococcus aureus (strain Mu3 / ATCC 700698): hchA, Protein/nucleic acid deglycase HchA (A7WYY0; by sequence model)
- Staphylococcus aureus (strain Mu50 / ATCC 700699): hchA, Protein/nucleic acid deglycase HchA (P64312; by sequence model)
- Staphylococcus aureus (strain N315): hchA, Protein/nucleic acid deglycase HchA (P64313; by sequence model)
- Staphylococcus aureus (strain NCTC 8325 / PS 47): hchA, Protein/nucleic acid deglycase HchA (Q2G0M7; by sequence model)
- Staphylococcus aureus (strain Newman): hchA, Protein/nucleic acid deglycase HchA (A6QEK3; by sequence model)
- Staphylococcus aureus (strain USA300 / TCH1516): hchA, Protein/nucleic acid deglycase HchA (A8YZP8; by sequence model)
- Staphylococcus aureus (strain USA300): hchA, Protein/nucleic acid deglycase HchA (Q2FJ89; by sequence model)
- Staphylococcus aureus (strain bovine RF122 / ET3-1): hchA, Protein/nucleic acid deglycase HchA (Q2YSB0; by sequence model)

Literature: PMID:23334546, PMID:28596309
